Automatic matches of the figure's words to Homo sapiens gene names (unchecked): CYBB, NUDT1, MUTYH

Caption: EBNA1 alters the cellular oxidative balance to promote cell immortalization and oncogenesis. EBNA1 is the only viral protein regularly expressed in all types of EBV carrying normal and malignant cells. The expression of EBNA1 is associated with a shift of the cellular redox status that correlates with transcriptional activation of the catalytic subunit of the NADPH oxidase NOX2. High levels of ROS are required for efficient expression of cellular and viral genes that sustain B-cell proliferation and immortalization, including the viral latent membrane protein LPM1. While inducing the establishment of an oxidative environment that promotes infection, EBNA1 limits the antiproliferative response triggered by oxidated DNA via activation of both the nucleotide sanitization pathway that prevents the incorporation of oxidated nucleotides, and repair pathways that purge DNA from oxidized bases. The persistent oxidative stress induced by EBNA1 is associated with genomic instability, which promotes carcinogenesis and renders EBV infected cells particularly sensitive to disturbance of the redox balance by the inhibition of antioxidant pathways
Paper: The Epstein–Barr virus nuclear antigen-1 upregulates the cellular antioxidant defense to enable B-cell growth transformation and immortalization. Jiayu Wang, et al. Oncogene. 2020;39(3):603-616. PMC6962091, F8
Pathway figure: EBNA1 alters the cellular oxidative balance to promote cell immortalization and oncogenesis
